Organism: Gallus gallus
Source: iPTMnet
Note: the organism is that of the substrates

Substrates (phosphorylation sites) (2):
- GJA8 (gap junction protein alpha 8): S364 (UniProt); PMID 10702244
- THRA (thyroid hormone receptor alpha): S12 (UniProt); PMID 2552374

Enzyme: CK2
